8-demethyl-8-alpha-L-rhamnosyl-tetracenomycin C (cpd35936) in ModelSEED biochemistry

formula C28H28O15, charge 0, mass 604.52; SMILES COC(=O)c1c(O[C@@H]2O[C@@H](C)[C@H](O)[C@@H](O)[C@H]2O)cc2cc3c(c(O)c2c1C)C(=O)[C@]1(O)C(=O)C=C(OC)[C@@H](O)[C@]1(O)C3=O; InChIKey QIJXKOOPLDVFLW-DWENXZEQSA-N

Synonyms: methyl (6aR,7S,10aR)-3-[(6-deoxy-alpha-L-mannopyranosyl)oxy]-6a,7,10a,12-tetrahydroxy-8-methoxy-1-methyl-6,10,11-trioxo-6,6a,7,10,10a,11-hexahydrotetracene-2-carboxylate

MetaCyc CPD-16641; ChEBI 78283

Formed in:
- dTDP-rhamnose + 8-Demethyltetracenomycin C => H+ + dTDP + 8-demethyl-8-alpha-L-rhamnosyl-tetracenomycin C (rxn42986, EC 2.4.1.331)
Consumed in:
- S-Adenosyl-L-methionine + 8-demethyl-8-alpha-L-rhamnosyl-tetracenomycin C <=> S-Adenosyl-homocysteine + H+ + 8-demethyl-8-(2-O-methyl-alpha-L-rhamnosyl)-tetracenomycin C (rxn43223, EC 2.1.1.305)